MNXR160868: Phospholipase A2 (20:5(5Z,8Z,11Z,14Z,17Z)/18:1(9Z)) (phosphatidylcholine)

Reaction: 1-20:5(5Z,8Z,11Z,14Z,17Z)-2-lysophosphatidylcholine + (9Z)-octadecenoate = Phosphatidylcholine(20:5(5Z,8Z,11Z,14Z,17Z)/18:1(9Z)) + H2O
Not balanced or not checked.

The same reaction in each source database:
- BiGG PLA2PC_EPA_OLE_c (Phospholipase A2 (20:5(5Z,8Z,11Z,14Z,17Z)/18:1(9Z)) (phosphatidylcholine)): H+ + Octadecenoate (n-C18:1) + 1-20:5(5Z,8Z,11Z,14Z,17Z)-2-lysophosphatidylcholine = H2O H2O + Phosphatidylcholine(20:5(5Z,8Z,11Z,14Z,17Z)/18:1(9Z))
